Candidate Homo sapiens genes, from OCR of the figure and alias matching: TPP1, POT1, BLM, WRN, ATM, ATR, TERT, DKC1

Caption: Human telomeres consist of many kilobases of TTAGGG repeats, with a G rich leading strand and a C rich lagging strand. The G strand extends in the 3’ direction, forming the G-tail. The shelterin complex , consisting of the double stranded telomeric repeat binding factors TRF1 and TRF2, the TRF2 interacting factor RAP1, the bridging molecules TIN2 and TPP1 and the telomeric protection factor POT1, together covering the double and single stranded repeats. Shelterin members interact with a large number of other factors that transiently localize to telomeres, frequently in a cell-cycle dependent manner. These factors aid in the generation of a protective structure at chromosome ends, here referred to as telomeric loop, or T-loop. The T loop is generated by invasion of the single stranded G-overhang into the double stranded TTAGGG repeats. The looped structure protects telomeres on several levels. Invasion effectively sequesters the G-tail, and allows distinction of natural chromosome ends from double stranded breaks. The ATM dependent signaling cascade is inhibited by TRF2 and the ATR signaling pathway by POT1. Telomerase is likely inhibited by the complex, and it is suspected that TERRA play a role in this inhibition.
Paper: Telomeres: protecting chromosomes against genome instability. Roderick J. O’Sullivan, et al. Nat Rev Mol Cell Biol. ;11(3):171-181. PMC2842081, Figure 1
Pathway figure: Telomeres: protecting chromosomes against genome instability
